SBML model, repository sybila/biodivine-boolean-models: Lymphopoiesis Regulatory Network

Publication: PMID 26408858

Due to the large number of diseases associated to a malfunction of the hematopoietic system, there is an interest in knowing the molecular mechanisms controlling the differentiation of blood cell lineages. However, the structure and dynamical properties of the underlying regulatory network controlling this process is not well understood. This manuscript presents a regulatory network of 81 nodes, representing several types of molecules that regulate each other during the process of lymphopoiesis. The regulatory interactions were inferred mostly from published experimental data. However, 15 out of 159 regulatory interactions are predictions arising from the present study. The network is modelled as a continuous dynamical system, in the form of a set of differential equations. The dynamical behaviour of the model describes the differentiation process from the common lymphocyte precursor (CLP) to several mature B and T cell types; namely, plasma cell (PC), cytotoxic T lymphocyte (CTL), T helper 1 (Th1), Th2, Th17, and T regulatory (Treg) cells. The model qualitatively recapitulates key cellular differentiation events, being able to represent the directional and branched nature of lymphopoiesis, going from a multipotent progenitor to fully differentiated cell types.

Compartments: extracellular; cytosol

Species
- Dll1 [extracellular]: symbol S_8; fixed. Delta-like protein 1 Gene Name: DLL1 Uniprot ID: O00548
- IL23 [extracellular]: symbol S_17; fixed. Interleukin-23 subunit alpha Gene Name: IL23A Uniprot ID: Q9NPF7
- Hoxa9 [extracellular]: symbol S_18; fixed. Homeobox protein Hox-A9 Gene Name: HOXA9 Uniprot ID: P31269
- B9 [extracellular]: symbol S_20; fixed. Vitamin B9/ Folate/ Folic Acid
- IFNb [extracellular]: symbol S_22; fixed. Interferon beta Gene Name: IFNB1 Uniprot ID: P01574
- Flt3L [extracellular]: symbol S_26; fixed. Fms-related tyrosine kinase 3 ligand Gene Name: FLT3LG Uniprot ID: P49771
- IL21 [extracellular]: symbol S_36; fixed. Interleukin-21 Gene Name: IL21 Uniprot ID: Q9HBE4
- IL7 [extracellular]: symbol S_48; fixed. Interleukin-7 Gene Name: IL7 Uniprot ID: P13232
- IL2 [extracellular]: symbol S_57; fixed. Interleukin-2 Gene Name: IL2 P60568
- IL12 [extracellular]: symbol S_58; fixed. Interleukin-12 subunit beta Gene Name: IL12B Uniprot ID: P29460
- TCR [extracellular]: symbol S_59; fixed. Tyrosine-protein kinase Lck Gene Name: LCK Uniprot ID: P06239
- IL18 [extracellular]: symbol S_62; fixed. Interleukin-18 Gene Name: IL18 Uniprot ID: Q14116
- IL27 [extracellular]: symbol S_63; fixed. Interleukin-27 subunit alpha Gene Name: IL27 Uniprot ID: Q8NEV9
- BCR [extracellular]: symbol S_78; fixed. B-cell Receptor Gene Name: BCAP31 Uniprot ID: P51572
- STAT5 [cytosol]: symbol S_1; initial 0; levels 0-1. Signal transducer and activator of transcription 5A Gene Name: STAT5A Uniprot ID: P42229
- Tbet [cytosol]: symbol S_2; initial 0; levels 0-1. T-box transcription factor TBX21 Gene Name: TBX21 Uniprot ID: Q9UL17
- IL2R [cytosol]: symbol S_3; initial 0; levels 0-1. Interleukin-2 receptor subunit alpha Gene Name: IL2RA Uniprot ID: P01589
- IFNg [cytosol]: symbol S_4; initial 0; levels 0-1. Interferon gamma Gene Name: IFNG Uniprot ID: P01579
- CD19 [cytosol]: symbol S_5; initial 0; levels 0-1. B-lymphocyte antigen CD19 Uniprot ID: P15391 Gene Name: CD19
- Ebf1 [cytosol]: symbol S_6; initial 0; levels 0-1. Zinc finger protein 423 Gene Name: ZNF423 Uniprot ID: Q2M1K9
- XBP1 [cytosol]: symbol S_7; initial 0; levels 0-1. X-box-binding protein 1 Gene Name: XBP1 Uniprot ID: P17861
- Bcl2 [cytosol]: symbol S_9; initial 0; levels 0-1. Apoptosis regulator Uniprot ID: P10415 Gene Name: BCL2
- Runx3 [cytosol]: symbol S_10; initial 0; levels 0-1. Cellular tumor antigen p53 Gene Name: TP53 Uniprot ID: P04637
- Pax5 [cytosol]: symbol S_11; initial 0; levels 0-1. Paired box protein Pax-5 Gene Name: PAX5 Uniprot ID: Q02548
- STAT4 [cytosol]: symbol S_12; initial 0; levels 0-1. Signal transducer and activator of transcription 4 Gene Name: STAT4 Uniprot ID: Q14765
- IL4 [cytosol]: symbol S_13; initial 0; levels 0-1. Interleukin-4 Gene Name: IL4 Uniprot ID: P05112
- TGFbR [cytosol]: symbol S_14; initial 0; levels 0-1. TGF-beta receptor type-1 Gene Name: TGFBR1 Uniprot ID: P36897
- Bcl11b [cytosol]: symbol S_15; initial 0; levels 0-1. Protein: B-cell lymphoma/leukemia 11B Uniprot ID: Q9C0K0 Gene Name: BCL11B
- Bach2 [cytosol]: symbol S_16; initial 0; levels 0-1. Protein: Transcription regulator protein BACH2 Uniprot ID: Q9BYV9 Gene Name: BACH2
- IL12R [cytosol]: symbol S_19; initial 0; levels 0-1. Interleukin-12 receptor subunit beta-2 Gene Name: IL12RB2 Uniprot ID: Q99665
- FR4 [cytosol]: symbol S_21; initial 0; levels 0-1. Immunoglobulin kappa variable 3-20 Gene Name: IGKV3-20 Uniprot ID: P01619
- ThPOK [cytosol]: symbol S_23; initial 0; levels 0-1. Zinc finger and BTB domain-containing protein 7B Gene Name: ZBTB7B Uniprot ID: O15156
- STAT1 [cytosol]: symbol S_24; initial 0; levels 0-1. Signal transducer and activator of transcription 1-alpha/beta Gene Name: STAT1 Uniprot ID: P42224
- TGFb [cytosol]: symbol S_25; initial 0; levels 0-1. Transforming growth factor beta-1 Gene Name: TGFB1 Uniprot ID: P01137
- IL17 [cytosol]: symbol S_27; initial 0; levels 0-1. Interleukin-17A Gene Name: IL17A Uniprot ID: Q16552
- Bcl6 [cytosol]: symbol S_28; initial 0; levels 0-1. B-cell lymphoma 6 protein Uniprot ID: P41182 Gene Name: BCL6
- Prf1 [cytosol]: symbol S_29; initial 0; levels 0-1. Perforin-1 Gene Name: PRF1 Uniprot ID: P14222
- JAK3 [cytosol]: symbol S_30; initial 0; levels 0-1. Tyrosine-protein kinase JAK3 Gene Name: JAK3 Uniprot ID: P52333
- AKT [cytosol]: symbol S_31; initial 0; levels 0-1. RAC-alpha serine/threonine-protein kinase Uniprot ID: P31749 Gene Name: AKT1
- Flt3 [cytosol]: symbol S_32; initial 0; levels 0-1. Receptor-type tyrosine-protein kinase FLT3 Gene Name: FLT3 Uniprot ID: P36888
- Runx1 [cytosol]: symbol S_33; initial 0; levels 0-1. Runt-related transcription factor 1 Gene Name: RUNX1 Uniprot ID: Q01196
- GATA3 [cytosol]: symbol S_34; initial 0; levels 0-1. Trans-acting T-cell-specific transcription factor GATA-3 Gene Name: GATA3 Uniprot ID: P23771
- SMAD3 [cytosol]: symbol S_35; initial 0; levels 0-1. Mothers against decapentaplegic homolog 3 Gene Name: SMAD3 Uniprot ID: P84022
- IL27R [cytosol]: symbol S_37; initial 0; levels 0-1. Interleukin-27 receptor subunit alpha Gene Name: IL27RA Uniprot ID: Q6UWB1
- SOCS1 [cytosol]: symbol S_38; initial 0; levels 0-1. Suppressor of cytokine signaling 1 Gene Name: SOCS1 Uniprot ID: O15524
- IL18R [cytosol]: symbol S_39; initial 0; levels 0-1. Interleukin-18 receptor 1 Gene Name: IL18R1 Uniprot ID: Q13478
- Gzmb [cytosol]: symbol S_40; initial 0; levels 0-1. Granzyme B Gene Name: GZMB Uniprot ID: P10144
- EOMES [cytosol]: symbol S_41; initial 0; levels 0-1. Eomesodermin homolog Gene Name: EOMES Uniprot ID: O95936
- CD4 [cytosol]: symbol S_42; initial 0; levels 0-1. T-cell surface glycoprotein CD4 Gene Name: CD4 Uniprot ID: P01730
- Notch1 [cytosol]: symbol S_43; initial 0; levels 0-1. Neurogenic locus notch homolog protein 1 Gene Name: Notch1 Uniprot ID: P46531
- IRAK [cytosol]: symbol S_44; initial 0; levels 0-1. Interleukin-1 receptor-associated kinase 1 Gene Name: IRAK1 Uniprot ID: P51617
- IL6 [cytosol]: symbol S_45; initial 0; levels 0-1. Interleukin-6 Gene Name: IL6 Uniprot ID: P05231
- TNFa [cytosol]: symbol S_46; initial 0; levels 0-1. Tumor necrosis factor Gene Name: TNF Uniprot ID: P01375
- Blimp1 [cytosol]: symbol S_47; initial 0; levels 0-1. PR domain zinc finger protein 1 Uniprot ID: O75626 Gene Name: PRDM1
- TNFR2 [cytosol]: symbol S_49; initial 0; levels 0-1. Tumor necrosis factor receptor superfamily member 1B Gene Name: TNFRSF1B Uniprot ID: P20333
- PU1 [cytosol]: symbol S_50; initial 0; levels 0-1. Transcription factor PU.1 Gene Name: SPI1 Uniprot ID: P17947
- SMAD2 [cytosol]: symbol S_51; initial 0; levels 0-1. Mothers against decapentaplegic homolog 2 Gene Name: SMAD2 Uniprot ID: Q15796
- Helios [cytosol]: symbol S_52; initial 0; levels 0-1. Zinc finger protein Helios Gene Name: IKZF2 Uniprot ID: Q9UKS7
- IL4R [cytosol]: symbol S_53; initial 0; levels 0-1. Interleukin-4 receptor subunit alpha Gene Name: IL4R Uniprot ID: P24394
- IL7R [cytosol]: symbol S_54; initial 0; levels 0-1. Interleukin-7 receptor subunit alpha Gene Name: IL7R Uniprot ID: P16871
- RORgt [cytosol]: symbol S_55; initial 0; levels 0-1. Nuclear receptor ROR-gamma Gene Name: RORC Uniprot ID: P51449
- STAT3 [cytosol]: symbol S_56; initial 0; levels 0-1. Signal transducer and activator of transcription 3 Gene Name: STAT3 Uniprot ID: P40763
- CD8 [cytosol]: symbol S_60; initial 0; levels 0-1. T-cell surface glycoprotein CD8 alpha chain Gene Name: CD8 Uniprot ID: P01732
- IL10R [cytosol]: symbol S_61; initial 0; levels 0-1. Interleukin-10 receptor subunit alpha Gene Name: IL10RA Uniprot ID: Q13651
- Irf4 [cytosol]: symbol S_64; initial 0; levels 0-1. Interferon regulatory factor 4 Gene Name: IRF4 Uniprot ID: Q15306
- NFAT [cytosol]: symbol S_65; initial 0; levels 0-1. Uniprot ID: Q95644, Q13469, Q12968, Q14934 Nuclear factor of activated T-cells calcineurin-dependent 1-4
- STAT6 [cytosol]: symbol S_66; initial 0; levels 0-1. Signal transducer and activator of transcription 6 Gene Name: STAT6 Uniprot ID: P42226
- TCF1 [cytosol]: symbol S_67; initial 0; levels 0-1. Transcription factor 7 Gene Name: TCF7 Uniprot ID: P36402
- Gfi1 [cytosol]: symbol S_68; initial 0; levels 0-1. Zinc finger protein Gfi-1 Gene Name: GFI1 Uniprot ID: Q99684
- IL21R [cytosol]: symbol S_69; initial 0; levels 0-1. Interleukin-21 receptor Gene Name: IL21R Uniprot ID: Q9HBE5
- Foxp3 [cytosol]: symbol S_70; initial 0; levels 0-1. Forkhead box protein P3 Gene Name: FOXP3 Uniprot ID: Q9BZS1
- ERK [cytosol]: symbol S_71; initial 0; levels 0-1. Mitogen-activated protein kinase 1 Gene Name: MAPK1 Uniprot ID: P28482
- HEB [cytosol]: symbol S_72; initial 0; levels 0-1. Transcription factor 12 Gene Name: TCF12 Uniprot ID: Q99081
- IL10 [cytosol]: symbol S_73; initial 0; levels 0-1. Interleukin-10 Gene Name: IL10 Uniprot ID: P22301
- JAK1 [cytosol]: symbol S_74; initial 0; levels 0-1. Tyrosine-protein kinase JAK1 Gene Name: JAK1 Uniprot ID: P23458
- IFNgR [cytosol]: symbol S_75; initial 0; levels 0-1. Interferon gamma receptor 2 Gene Name: IFNGR2 Uniprot ID: P38484
- IL6R [cytosol]: symbol S_76; initial 0; levels 0-1. Interleukin-6 receptor subunit alpha Gene Name: IL6R Uniprot ID: P08887
- Ikaros [cytosol]: symbol S_77; initial 0; levels 0-1. DNA-binding protein Ikaros Gene Name: IKZF1 Uniprot ID: Q13422
- IL23R [cytosol]: symbol S_79; initial 0; levels 0-1. Interleukin-23 receptor Gene Name: IL23R Uniprot ID: Q5VWK5
- IFNbR [cytosol]: symbol S_80; initial 0; levels 0-1. Interferon beta Receptor
- NFkB [cytosol]: symbol S_81; initial 0; levels 0-1. Nuclear factor of kappa light polypeptide gene enhancer in B-cells 1 [Homo sapiens (human)] UniProt ID: P19838 Gene Name: NFKB1

Logical rules
- STAT5 [cytosol]: level 1 if S_30 = 1 and not (S_38 = 1) or S_3 = 1 and not (S_38 = 1); otherwise 0
   inputs: SOCS1 [cytosol] (activates), JAK3 [cytosol] (activates), IL2R [cytosol] (activates)
   IL2R or JAK3 activate STAT5, unless SOCS1 is active.
- Tbet [cytosol]: level 1 if S_2 = 1 and not (S_70 = 1) and not (S_55 = 1) and not (S_34 = 1) or S_24 = 1 and not (S_70 = 1) and not (S_55 = 1) and not (S_34 = 1); otherwise 0
   inputs: STAT1 [cytosol] (activates), Tbet [cytosol] (activates), Foxp3 [cytosol] (activates), RORgt [cytosol] (activates), GATA3 [cytosol] (activates)
   STAT1 or Tbet activates Tbet, unless Foxp3, GATA3 and RORgt are active.
- IL2R [cytosol]: level 1 if S_57 = 1; otherwise 0
   inputs: IL2 [extracellular] (activates)
   IL2 activates IL2R.
- IFNg [cytosol]: level 1 if S_41 = 1 and not (S_56 = 1) or S_12 = 1 and not (S_56 = 1) or S_44 = 1 and not (S_56 = 1) or S_2 = 1 and not (S_56 = 1); otherwise 0
   inputs: Tbet [cytosol] (activates), STAT3 [cytosol] (activates), STAT4 [cytosol] (activates), IRAK [cytosol] (activates), EOMES [cytosol] (activates)
   EOMES, IRAK, STAT4 and Tbet activate IFNg unless STAT3.
- CD19 [cytosol]: level 1 if S_11 = 1; otherwise 0
   inputs: Pax5 [cytosol] (activates)
   Pax5 activates CD19.
- Ebf1 [cytosol]: level 1 if S_33 = 1 and not (S_10 = 1); otherwise 0
   inputs: Runx3 [cytosol] (activates), Runx1 [cytosol] (activates)
   Runx1 active Ebf1 unless Runx3 is active.
- XBP1 [cytosol]: level 1 if S_47 = 1; otherwise 0
   inputs: Blimp1 [cytosol] (activates)
   Blimp1 activates XBP1.
- Bcl2 [cytosol]: level 1 if S_1 = 1 or S_21 = 1; otherwise 0
   inputs: FR4 [cytosol] (activates), STAT5 [cytosol] (activates)
   FR4 or STAT5 activate Bcl2.
- Runx3 [cytosol]: level 1 if S_60 = 1 and not (S_1 = 1) and not (S_23 = 1) and not (S_42 = 1) or S_1 = 1 and S_60 = 1; otherwise 0
   inputs: STAT5 [cytosol] (activates), ThPOK [cytosol] (activates), CD8 [cytosol] (activates), CD4 [cytosol] (activates)
   CD8 activates Runx3, unless CD4, STAT5 and ThPOK are active. STAT5 and CD8 activate Runx3.
- Pax5 [cytosol]: level 1 if S_1 = 1 and not (S_47 = 1) and not (S_64 = 1) and not (S_23 = 1) and S_6 = 1 or S_6 = 1 and not (S_47 = 1) and not (S_32 = 1) and not (S_64 = 1) and not (S_23 = 1); otherwise 0
   inputs: Ebf1 [cytosol] (activates), Blimp1 [cytosol] (activates), Flt3 [cytosol] (activates), Irf4 [cytosol] (activates), STAT5 [cytosol] (activates), ThPOK [cytosol] (activates)
   Ebf1 activates Pax5, unless Blimp1, Flt3, Irf4 and ThPOK are active. STAT5 along with Ebf1 activates Pax5, unless Blimp1, Irf4 and ThPOK are active.
- STAT4 [cytosol]: level 1 if S_19 = 1 and not (S_34 = 1); otherwise 0
   inputs: IL12R [cytosol] (activates), GATA3 [cytosol] (activates)
   IL12R activates STAT4, unless GATA3 is active.
- IL4 [cytosol]: level 1 if S_34 = 1 and not (S_24 = 1); otherwise 0
   inputs: STAT1 [cytosol] (activates), GATA3 [cytosol] (activates)
   GATA3 activates IL4 unless STAT1 is active.
- TGFbR [cytosol]: level 1 if S_25 = 1; otherwise 0
   inputs: TGFb [cytosol] (activates)
   TGFb activates TGFbR.
- Bcl11b [cytosol]: level 1 if S_43 = 1 and S_67 = 1; otherwise 0
   inputs: Notch1 [cytosol] (activates), TCF1 [cytosol] (activates)
   Notch1 and TCF1 activate Bcl11b.
- Bach2 [cytosol]: level 1 if S_11 = 1 or S_28 = 1; otherwise 0
   inputs: Pax5 [cytosol] (activates), Bcl6 [cytosol] (activates)
   Bcl6 or Pax5 activates Bach2.
- IL12R [cytosol]: level 1 if S_58 = 1 and not (S_66 = 1); otherwise 0
   inputs: IL12 [extracellular] (activates), STAT6 [cytosol] (activates)
   IL12 activates IL12R unless STAT6 is active.
- FR4 [cytosol]: level 1 if S_70 = 1 and S_20 = 1; otherwise 0
   inputs: Foxp3 [cytosol] (activates), B9 [extracellular] (activates)
   Foxp3 and B9 activate FR4.
- ThPOK [cytosol]: level 1 if S_42 = 1 and not (S_60 = 1) or S_59 = 1 or S_23 = 1 or S_55 = 1 or S_34 = 1 or S_2 = 1 and not (S_10 = 1) or S_70 = 1; otherwise 0
   inputs: Runx3 [cytosol] (activates), Tbet [cytosol] (activates), Foxp3 [cytosol] (activates), TCR [extracellular] (activates), ThPOK [cytosol] (activates), CD8 [cytosol] (activates), RORgt [cytosol] (activates), CD4 [cytosol] (activates), GATA3 [cytosol] (activates)
   Foxp3, GATA3, RORgt, TCR or ThPOK activate ThPOK. CD4 activates ThPOK, unless CD8 is active. Tbet activates ThPOK, unless Runx3 is active.
- STAT1 [cytosol]: level 1 if S_80 = 1 or S_37 = 1 or S_74 = 1; otherwise 0
   inputs: IFNbR [cytosol] (activates), IL27R [cytosol] (activates), JAK1 [cytosol] (activates)
   IFNbR, IL27R or JAK1 activate STAT1.
- TGFb [cytosol]: level 1 if S_70 = 1; otherwise 0
   inputs: Foxp3 [cytosol] (activates)
   Foxp3 activates TGFb.
- IL17 [cytosol]: level 1 if S_55 = 1; otherwise 0
   inputs: RORgt [cytosol] (activates)
   RORgt activates IL17.
- Bcl6 [cytosol]: level 1 if S_69 = 1 and S_6 = 1 and not (S_47 = 1) and not (S_64 = 1); otherwise 0
   inputs: Ebf1 [cytosol] (activates), Blimp1 [cytosol] (activates), IL21R [cytosol] (activates), Irf4 [cytosol] (activates)
   IL21R and Ebf1 activate Bcl5 unless Blimp1 and Irf4 are active.
- Prf1 [cytosol]: level 1 if S_41 = 1; otherwise 0
   inputs: EOMES [cytosol] (activates)
   EOMES activates Prf1.
- JAK3 [cytosol]: level 1 if S_76 = 1 and not (S_43 = 1) or S_54 = 1 and not (S_43 = 1); otherwise 0
   inputs: IL7R [cytosol] (activates), IL6R [cytosol] (activates), Notch1 [cytosol] (activates)
   IL6R or IL7R activate JAK3, unless Notch1 is active.
- AKT [cytosol]: level 1 if S_49 = 1; otherwise 0
   inputs: TNFR2 [cytosol] (activates)
   AKT is activated by TNFR2.
- Flt3 [cytosol]: level 1 if S_18 = 1 and not (S_11 = 1) or S_26 = 1 and not (S_11 = 1); otherwise 0
   inputs: Hoxa9 [extracellular] (activates), Flt3L [extracellular] (activates), Pax5 [cytosol] (activates)
   Flt3L or Hoxa9 activate Flt3 unless Pax5 is active.
- Runx1 [cytosol]: level 1 if S_33 = 1 and not (S_10 = 1) and not (S_43 = 1) and not (S_59 = 1) and not (S_23 = 1); otherwise 0
   inputs: Runx3 [cytosol] (activates), Notch1 [cytosol] (activates), Runx1 [cytosol] (activates), TCR [extracellular] (activates), ThPOK [cytosol] (activates)
   Runx1 activates Runx1, unless Notch1, Runx3, TCR and ThPOK are active.
- GATA3 [cytosol]: level 1 if S_67 = 1 and not (S_70 = 1) and not (S_2 = 1) and not (S_72 = 1) and not (S_33 = 1) and not (S_55 = 1) or S_66 = 1 and not (S_70 = 1) and not (S_2 = 1) and not (S_72 = 1) and not (S_33 = 1) and not (S_55 = 1) or S_34 = 1 and not (S_70 = 1) and not (S_2 = 1) and not (S_72 = 1) and not (S_33 = 1) and not (S_55 = 1); otherwise 0
   inputs: Foxp3 [cytosol] (activates), Tbet [cytosol] (activates), STAT6 [cytosol] (activates), TCF1 [cytosol] (activates), HEB [cytosol] (activates), Runx1 [cytosol] (activates), RORgt [cytosol] (activates), GATA3 [cytosol] (activates)
   GATA3, STAT6 and TCF1 activate GATA3, unless Foxp3, HEB, RORgt, Runx1 and Tbet are active.
- SMAD3 [cytosol]: level 1 if S_14 = 1 and not (S_31 = 1); otherwise 0
   inputs: AKT [cytosol] (activates), TGFbR [cytosol] (activates)
   TGFbR activates SMAD3, unless AKT is active.
- IL27R [cytosol]: level 1 if S_63 = 1; otherwise 0
   inputs: IL27 [extracellular] (activates)
   IL27 activates IL27R.
- SOCS1 [cytosol]: level 1 if S_2 = 1 or S_24 = 1; otherwise 0
   inputs: STAT1 [cytosol] (activates), Tbet [cytosol] (activates)
   STAT1 or Tbet activate SOCS1.
- IL18R [cytosol]: level 1 if S_62 = 1 and not (S_66 = 1); otherwise 0
   inputs: STAT6 [cytosol] (activates), IL18 [extracellular] (activates)
   IL18 activates IL18R unless STAT6 is active.
- Gzmb [cytosol]: level 1 if S_41 = 1; otherwise 0
   inputs: EOMES [cytosol] (activates)
   EOMES activates Gzmb.
- EOMES [cytosol]: level 1 if S_2 = 1 and S_10 = 1 or S_37 = 1 and S_10 = 1; otherwise 0
   inputs: Runx3 [cytosol] (activates), IL27R [cytosol] (activates), Tbet [cytosol] (activates)
   IL27R or Tbet activate EOMES when Runx3 is also active.
- CD4 [cytosol]: level 1 if S_23 = 1 and not (S_6 = 1) and not (S_10 = 1) or S_42 = 1 and not (S_6 = 1) and not (S_10 = 1) or S_43 = 1 and not (S_6 = 1) and not (S_10 = 1); otherwise 0
   inputs: Ebf1 [cytosol] (activates), Runx3 [cytosol] (activates), Notch1 [cytosol] (activates), ThPOK [cytosol] (activates), CD4 [cytosol] (activates)
   CD4, Notch 1 or ThPOK active CD4 unless Ebf1 and Runx3 are both active.
- Notch1 [cytosol]: level 1 if S_8 = 1; otherwise 0
   inputs: Dll1 [extracellular] (activates)
   Dll1 activates Notch1.
- IRAK [cytosol]: level 1 if S_39 = 1; otherwise 0
   inputs: IL18R [cytosol] (activates)
   IL18R activates IRAK.
- IL6 [cytosol]: level 1 if S_55 = 1; otherwise 0
   inputs: RORgt [cytosol] (activates)
   RORgt activates IL6.
- TNFa [cytosol]: level 1 if S_55 = 1; otherwise 0
   inputs: RORgt [cytosol] (activates)
   RORgt activates TNFa.
- Blimp1 [cytosol]: level 1 if S_64 = 1 and not (S_11 = 1) and not (S_16 = 1) and not (S_28 = 1); otherwise 0
   inputs: Pax5 [cytosol] (activates), Irf4 [cytosol] (activates), Bach2 [cytosol] (activates), Bcl6 [cytosol] (activates)
   Blimp1 is activated by Irf4 unless Bach2, Bcl6 and Pax5 are active.
- TNFR2 [cytosol]: level 1 if S_46 = 1; otherwise 0
   inputs: TNFa [cytosol] (activates)
   TNFa activates TNFR2.
- PU1 [cytosol]: level 1 if S_64 = 1; otherwise 0
   inputs: Ikaros [cytosol] (inhibits), Irf4 [cytosol] (activates), Gfi1 [cytosol] (inhibits)
   Irf4 activates PU1. Gfi1 or Ikaros inhibit PU1.
- SMAD2 [cytosol]: level 1 if S_14 = 1; otherwise 0
   inputs: TGFbR [cytosol] (activates)
   TGFbR activates SMAD2.
- Helios [cytosol]: level 1 if S_81 = 1; otherwise 0
   inputs: NFkB [cytosol] (activates)
   NFkB activates Helios.
- IL4R [cytosol]: level 1 if S_13 = 1 and not (S_38 = 1); otherwise 0
   inputs: SOCS1 [cytosol] (activates), IL4 [cytosol] (activates)
   IL4 activates IL4R unless SOCS1 is active.
- IL7R [cytosol]: level 1 if S_48 = 1 and not (S_59 = 1); otherwise 0
   inputs: TCR [extracellular] (activates), IL7 [extracellular] (activates)
   IL7 activates IL7R unless TCR is active.
- RORgt [cytosol]: level 1 if S_51 = 1 and S_56 = 1 or S_55 = 1 and not (S_70 = 1) and not (S_2 = 1) and not (S_34 = 1); otherwise 0
   inputs: Foxp3 [cytosol] (activates), Tbet [cytosol] (activates), STAT3 [cytosol] (activates), SMAD2 [cytosol] (activates), RORgt [cytosol] (activates), GATA3 [cytosol] (activates)
   RORgt activates RORgt, unless Foxp3, GATA3 and Tbet are active. SMAD2 and STAT3 activate RORgt.
- STAT3 [cytosol]: level 1 if S_61 = 1 or S_69 = 1 or S_30 = 1 or S_79 = 1; otherwise 0
   inputs: IL21R [cytosol] (activates), JAK3 [cytosol] (activates), IL10R [cytosol] (activates), IL23R [cytosol] (activates)
   IL10R, IL21R, IL23R or JAK3 activate STAT3.
- CD8 [cytosol]: level 1 if S_60 = 1 and not (S_6 = 1) and not (S_59 = 1) and not (S_23 = 1) or S_43 = 1 and not (S_6 = 1) and not (S_59 = 1) and not (S_23 = 1) or S_10 = 1 and not (S_6 = 1) and not (S_59 = 1) and not (S_23 = 1); otherwise 0
   inputs: Ebf1 [cytosol] (activates), Runx3 [cytosol] (activates), Notch1 [cytosol] (activates), TCR [extracellular] (activates), ThPOK [cytosol] (activates), CD8 [cytosol] (activates)
   CD8, Notch1 or Runx3 active CD8 unless Ebf1, TCR and ThPOK are active.
- IL10R [cytosol]: level 1 if S_73 = 1; otherwise 0
   inputs: IL10 [cytosol] (activates)
   IL10 activates IL10R.
- Irf4 [cytosol]: level 1 if S_81 = 1 and not (S_32 = 1) and S_6 = 1 or S_47 = 1 and not (S_32 = 1) and S_6 = 1; otherwise 0
   inputs: Ebf1 [cytosol] (activates), Blimp1 [cytosol] (activates), Flt3 [cytosol] (activates), NFkB [cytosol] (activates)
   Blimp1 or NFkB activate Irf4 along with Ebf1, unless Flt3 is active.
- NFAT [cytosol]: level 1 if S_59 = 1; otherwise 0
   inputs: TCR [extracellular] (activates)
   TCR activates NFAT.
- STAT6 [cytosol]: level 1 if S_53 = 1; otherwise 0
   inputs: IL4R [cytosol] (activates)
   IL4R activates STAT6.
- TCF1 [cytosol]: level 1 if S_43 = 1; otherwise 0
   inputs: Notch1 [cytosol] (activates)
   Notch1 activates TCF1.
- Gfi1 [cytosol]: level 1 if S_77 = 1; otherwise 0
   inputs: Ikaros [cytosol] (activates)
   Ikaros activates Gfi1.
- IL21R [cytosol]: level 1 if S_36 = 1; otherwise 0
   inputs: IL21 [extracellular] (activates)
   IL21 activates IL21R.
- Foxp3 [cytosol]: level 1 if S_51 = 1 and not (S_2 = 1) and not (S_56 = 1) and not (S_55 = 1) and not (S_34 = 1) or S_35 = 1 and not (S_2 = 1) and not (S_56 = 1) and not (S_55 = 1) and not (S_34 = 1) or S_70 = 1 and not (S_2 = 1) and not (S_56 = 1) and not (S_55 = 1) and not (S_34 = 1); otherwise 0
   inputs: Tbet [cytosol] (activates), Foxp3 [cytosol] (activates), STAT3 [cytosol] (activates), SMAD3 [cytosol] (activates), SMAD2 [cytosol] (activates), RORgt [cytosol] (activates), GATA3 [cytosol] (activates)
   Foxp3, SMAD2 or SMAD3 activate Foxp3 unless GATA3, RORgt, STAT3 and Tbet are active.
- ERK [cytosol]: level 1 if S_78 = 1 or S_32 = 1; otherwise 0
   inputs: BCR [extracellular] (activates), Flt3 [cytosol] (activates)
   BCR or Flt3 activate ERK.
- HEB [cytosol]: level 1 if S_43 = 1; otherwise 0
   inputs: Notch1 [cytosol] (activates)
   Notch1 activates HEB.
- IL10 [cytosol]: level 1 if S_34 = 1; otherwise 0
   inputs: GATA3 [cytosol] (activates)
   GATA3 activates IL10.
- JAK1 [cytosol]: level 1 if S_75 = 1; otherwise 0
   inputs: IFNgR [cytosol] (activates)
   IFNgR activates JAK1.
- IFNgR [cytosol]: level 1 if S_4 = 1; otherwise 0
   inputs: IFNg [cytosol] (activates)
   IFNg activates IFNgR.
- IL6R [cytosol]: level 1 if S_45 = 1; otherwise 0
   inputs: IL6 [cytosol] (activates)
   IL6 activates IL6R.
- Ikaros [cytosol]: level 1 if S_50 = 1; otherwise 0
   inputs: PU1 [cytosol] (activates)
   PU1 activates Ikaros.
- IL23R [cytosol]: level 1 if S_17 = 1; otherwise 0
   inputs: IL23 [extracellular] (activates)
   IL23 activates IL23R.
- IFNbR [cytosol]: level 1 if S_22 = 1; otherwise 0
   inputs: IFNb [extracellular] (activates)
   IFNb activates IFNbR.
- NFkB [cytosol]: level 1 if S_78 = 1; otherwise 0
   inputs: BCR [extracellular] (activates)
   BCR activates NFkB.